Uncharacterized Nudix hydrolase nudL (nudL, b1813, UniProt P43337)

Organism: Escherichia coli K-12 MG1655
EC: 3.6.1.-
Location: Cytoplasmic
General function: Involved in hydrolase activity
Specific function: Probably mediates the hydrolysis of some nucleoside diphosphate derivatives

Metabolites
Hydroxypyruvic acid; Phosphate; Phosphohydroxypyruvic acid; Water

Gene Ontology
Function: binding; catalytic activity; cation binding; hydrolase activity; hydrolase activity, acting on acid anhydrides; hydrolase activity, acting on acid anhydrides, in phosphorus-containing anhydrides; ion binding; magnesium ion binding; manganese ion binding; metal ion binding; transition metal ion binding
Process: cellular nitrogen compound metabolic process; metabolic process; nitrogen compound metabolic process; nucleobase, nucleoside and nucleotide metabolic process; nucleobase, nucleoside, nucleotide and nucleic acid metabolic process; nucleoside diphosphate metabolic process; nucleoside phosphate metabolic process; nucleotide metabolic process

References
PMID 9278503, PMID 7567469, PMID 6330050, PMID 16738553, PMID 9097040, PMID 2504697